3-Phosphonooxypyruvate (cpd02069) in ModelSEED biochemistry

formula C3H2O7P, charge -3, mass 182.0; SMILES O=C([O-])C(=O)COP(=O)([O-])[O-]; InChIKey LFLUCDOSQPJJBE-UHFFFAOYSA-K

Synonyms: 2-oxo-3-(phosphonatooxy)propanoate; 3-P-hydroxypyruvate; 3-Phosphohydroxypyruvate; 3-Phosphohydroxypyruvic acid; 3-Phosphonooxypyruvic acid; 3-p-OH-pyr; 3-p-OH-pyruvate; 3-p-hydroxy-pyr

KEGG C03232; MetaCyc 3-P-HYDROXYPYRUVATE; ChEBI 18110; BiGG 3php

Formed in:
- NAD + 3-Phosphoglycerate <=> NADH + H+ + 3-Phosphonooxypyruvate (rxn01101, EC 1.1.1.95)
- 2-Oxoglutarate + phosphoserine <=> L-Glutamate + 3-Phosphonooxypyruvate (rxn02914, EC 2.6.1.52)
- 3-Phosphonooxypyruvate [inside] <=> 3-Phosphonooxypyruvate [outside] (rxn33366)
- H2O + NAD + Hydroxypyruvaldehyde phosphate <=> NADH + 2 H+ + 3-Phosphonooxypyruvate (rxn47679)
Consumed in:
- H2O + 3-Phosphonooxypyruvate => Phosphate + Hydroxypyruvate (rxn26434)